Regulon: IscR regulon
Organism: Stenotrophomonas maltophilia K279a
Source: RegPrecise 3
Regulator type: Transcription factor
Regulation mode: activator (repressor)
Size: 6 genes in 1 operons
Method: comparative genomics reconstruction; positions are relative to the first gene's start codon
Biological process: Iron-sulfur cluster biogenesis
Effector: Iron-sulfur cluster redox state
Regulator family: Rrf2
Regulator locus tag: Smlt1158
Regulog: IscR - Xanthomonadales

Regulated operons:
Operon iscR-sufB-Smlt1156-sufC-sufD-sufS
  Site: AAAGCGTACAATTTCAGTCCGCTTT at -44 (score 8.3)
  iscR (Smlt1158): Iron-sulfur cluster regulator IscR
  sufB (Smlt1157): Iron-sulfur cluster assembly protein SufB
  Smlt1156: hypothetical protein
  sufC (Smlt1155): Iron-sulfur cluster assembly ATPase protein SufC
  sufD (Smlt1154): Iron-sulfur cluster assembly protein SufD
  sufS (Smlt1153): Cysteine desulfurase (EC 2.8.1.7), SufS subfamily
